Relations of Homo sapiens SLC39A14 in Comparative Toxicogenomics Database, through Pathway Commons
Gene-to-gene relations here were derived automatically, often by joining two papers through a shared chemical. They need not mean that one gene acts on the other.

SLC39A14 catalyses a step that precedes the step catalysed by MTF1 [PMID 26529669, 28904291].
SLC39A14 changes the state of A1BG [PMID 23896426, 28904291]; A2M [PMID 23896426, 28904291]; AFM [PMID 23896426, 28904291]; AGT [PMID 23896426, 28904291]; ALB [PMID 17274600, 23896426, 28904291]; AMBP [PMID 23896426, 28904291]; APCS [PMID 23896426, 28904291]; APOA1 [PMID 23896426, 28904291]; APOA2 [PMID 23896426, 28904291]; APOA4 [PMID 23896426, 28904291]; APOB [PMID 23896426, 28904291]; APOE [PMID 23896426, 28904291]; APP [PMID 16266835, 28904291]; ARG1 [PMID 15248756, 18802628, 24576911, 28860195]; AZGP1 [PMID 23896426, 28904291]; B2M [PMID 22995156, 28904291, 33857584]; BCL2L1 [PMID 10970901, 28904291]; BGLAP [PMID 28904291, 31756223]; BID [PMID 10970901, 28904291]; C1QB [PMID 23896426, 28904291]; C1QC [PMID 23896426, 28904291]; C1R [PMID 23896426, 28904291]; C1S [PMID 23896426, 28904291]; C3 [PMID 23896426, 28904291]; C4B [PMID 23896426, 28904291].
SLC39A14 changes the state of C4BPA [PMID 23896426, 28904291]; C5 [PMID 23896426, 28904291]; C8G [PMID 23896426, 28904291]; CALML5 [PMID 23896426, 28904291]; CASP12 [PMID 19442655, 28904291, 37300854]; CASP3 [PMID 16785314, 16809017, 19442655, 20153348, 23741317, 24576911 and 21 more]; CASP7 [PMID 28904291, 37300854]; CASP9 [PMID 19442655, 24576911, 28860195, 28904291, 29115570]; CCND1 [PMID 24015267, 28904291]; CCNE1 [PMID 20839231, 28904291]; CDH1 [PMID 28904291]; CDK1 [PMID 20839231, 28904291]; CDKN1A [PMID 20839231, 28904291]; CFB [PMID 23896426, 28904291]; CFH [PMID 23896426, 28904291]; CFI [PMID 23896426, 28904291]; CLU [PMID 23896426, 28904291]; CP [PMID 23896426, 28904291]; CXCL12 [PMID 24015267, 28904291]; CXCL8 [PMID 19263519, 24576911, 28860195]; DCD [PMID 23896426, 28904291]; DSG1 [PMID 23896426, 28904291]; DSP [PMID 23896426, 28904291]; EGFR [PMID 28904291, 31468104]; EPAS1 [PMID 28904291, 35504338].
SLC39A14 changes the state of EPO [PMID 10866824, 28904291]; ESR1 [PMID 10770491, 11751618, 21829690, 24015267, 28904291]; F11 [PMID 23896426, 28904291]; F12 [PMID 23896426, 28904291]; F2 [PMID 23896426, 28904291]; F5 [PMID 23896426, 28904291]; FCN3 [PMID 23896426, 28904291]; FN1 [PMID 23896426, 28904291]; FOS [PMID 22561169, 24015267, 24576911, 28860195, 28904291]; FTL [PMID 16790936, 28904291]; GC [PMID 23896426, 28904291]; GSN [PMID 23896426, 28904291]; GUCY1A1 [PMID 22171090, 24576911, 28860195]; GUCY1B1 [PMID 22171090, 24576911, 28860195]; HBA1 [PMID 23896426, 28904291]; HBA2 [PMID 23896426, 28904291]; HBB [PMID 23896426, 28904291]; HDAC1 [PMID 24576911, 28860195, 34800614]; HDAC3 [PMID 24576911, 28860195, 34800614]; HIF1A [PMID 10866824, 28904291, 35504338]; HMOX1 [PMID 17244614, 28904291]; HP [PMID 23896426, 28904291]; HPR [PMID 23896426, 28904291]; HPX [PMID 23896426, 28904291]; HRG [PMID 23896426, 28904291].
SLC39A14 changes the state of HRNR [PMID 23896426, 28904291]; HSF1 [PMID 16460681, 17244614, 28904291]; HSPA1A [PMID 16460681, 17244614, 28904291]; IDH3A [PMID 16737955, 24576911, 28860195]; IDH3G [PMID 16737955, 24576911, 28860195]; IGF1 [PMID 9648927, 28904291]; IGF1R [PMID 9648927, 28904291]; IGF2 [PMID 9648927, 28904291]; IGFALS [PMID 23896426, 28904291]; IGH [PMID 23896426, 28904291]; IGHA1 [PMID 23896426, 28904291]; IGHG1 [PMID 23896426, 28904291]; IGHG4 [PMID 23896426, 28904291]; IGHM [PMID 23896426, 28904291]; IGK [PMID 23896426, 28904291]; IGKV3-20 [PMID 23896426, 28904291]; IGKV3D-15 [PMID 23896426, 28904291]; IGL [PMID 23896426, 28904291]; IGLV3-21 [PMID 23896426, 28904291]; IL10 [PMID 28904291, 36094808]; IL18 [PMID 28904291, 34510229]; IL1B [PMID 28904291, 34510229]; IL2 [PMID 28904291, 36094808]; IL4 [PMID 28904291, 36094808]; IL6 [PMID 19263519, 21172416, 24576911, 28860195, 28904291].
SLC39A14 changes the state of INS [PMID 24576911, 28860195, 28904291, 31555879]; ITIH1 [PMID 16768462, 23896426, 24576911, 28860195, 28904291]; ITIH2 [PMID 16768462, 23896426, 24576911, 28860195, 28904291]; ITIH4 [PMID 23896426, 28904291]; JCHAIN [PMID 23896426, 28904291]; JUN [PMID 22561169, 24015267, 24576911, 28860195, 28904291]; JUP [PMID 23896426, 28904291]; KLKB1 [PMID 23896426, 28904291]; KNG1 [PMID 23896426, 28904291]; KRT1 [PMID 23896426, 28904291]; KRT10 [PMID 23896426, 28904291]; KRT14 [PMID 23896426, 28904291]; KRT16 [PMID 23896426, 28904291]; KRT17 [PMID 23896426, 28904291]; KRT2 [PMID 23896426, 28904291]; KRT5 [PMID 23896426, 28904291]; KRT6A [PMID 23896426, 28904291]; KRT6B [PMID 23896426, 28904291]; KRT6C [PMID 23896426, 28904291]; KRT78 [PMID 23896426, 28904291]; KRT9 [PMID 23896426, 28904291]; LBP [PMID 23896426, 28904291]; LRG1 [PMID 23896426, 28904291]; MMP2 [PMID 28904291, 31468104]; MMP9 [PMID 20049202, 22626610, 28904291, 33422613].
SLC39A14 changes the state of MST1 [PMID 23896426, 28904291]; MT1A [PMID 8924612, 10364181, 10610721, 10681536, 11301334, 12032886 and 18 more]; MT2A [PMID 10364181, 10610721, 10681536, 10716985, 10830841, 11087412 and 17 more]; MT3 [PMID 10364181, 10610721, 10681536, 11087412, 11301334, 11994011 and 26 more]; MTF1 [PMID 22057392, 28507149, 28904291]; MYC [PMID 24015267, 28904291]; NR3C1 [PMID 2298732, 28904291]; OGG1 [PMID 15760895, 28904291]; ORM1 [PMID 23896426, 28904291]; ORM2 [PMID 23896426, 28904291]; PARP1 [PMID 16785314, 19433269, 23741317, 24576911, 25643798, 27658547 and 7 more]; PIP [PMID 23896426, 28904291]; PON1 [PMID 23896426, 28904291]; PPBP [PMID 23896426, 28904291]; PRKCD [PMID 24576911, 28860195]; PRL [PMID 6197504, 24576911, 28860195]; PRLR [PMID 6197504, 24576911, 28860195]; PTK2 [PMID 11933051, 15254339, 16478757, 16635015, 16728380, 16780805 and 23 more]; PZP [PMID 23896426, 28904291]; S100A7 [PMID 23896426, 28904291]; SELENOP [PMID 23896426, 28904291]; SERPINA1 [PMID 23896426, 28904291]; SERPINA3 [PMID 23896426, 28904291]; SERPINA4 [PMID 23896426, 28904291]; SERPINA5 [PMID 23896426, 28904291].
SLC39A14 changes the state of SERPIND1 [PMID 23896426, 28904291]; SERPINE1 [PMID 28904291, 33952801]; SERPING1 [PMID 23896426, 28904291]; SLC1A2 [PMID 24576911, 28860195, 34800614]; SLC5A1 [PMID 20073493, 28904291]; SLC6A4 [PMID 16272152, 28904291]; SNCA [PMID 24576911, 25416158, 28860195]; SOD1 [PMID 16440303, 28904291]; SP1 [PMID 15760895, 20073493, 24015267, 28904291]; SRC [PMID 28904291, 31468104]; TAB1 [PMID 16879102, 24576911, 28860195]; TF [PMID 8782865, 18546093, 23896426, 24576911, 28860195, 28904291]; TNF [PMID 20105457, 24576911, 28860195, 28904291, 34310962, 34510229 and 1 more]; TNFAIP6 [PMID 16768462, 24576911, 28860195]; TP53 [PMID 10531375, 28904291, 35504338]; TTR [PMID 23896426, 28904291]; VEGFA [PMID 21425301, 28904291]; VTN [PMID 23896426, 28904291]; XAF1 [PMID 28507149, 28904291]; XPA [PMID 10783332, 17512921, 28904291]; YY1 [PMID 24576911, 28860195, 34800614].
SLC39A14 has its expression controlled by IL6; NOG [PMID 27188386]; PIK3CA [PMID 20453058].
SLC39A14 has its state changed by AQP7 [PMID 11972053, 32406909]; AQP9 [PMID 11972053, 19341753, 32406909]; AS3MT [PMID 28537708, 32406909]; CTSL [PMID 23968587, 32406909]; GSTO1 [PMID 16930657, 32406909]; PNP [PMID 12928150, 19248796, 32406909]; SLCO1B1 [PMID 16479312, 32406909].
SLC39A14 is affected by (-)-epigallocatechin 3-gallate [PMID 16084531, 20471814]; 17beta-estradiol [PMID 20660070, 23019147, 31614463]; 2-methylcholine [PMID 21179406]; 4,4'-sulfonyldiphenol [PMID 31601247]; Aflatoxin B2 alpha [PMID 30157460]; Delta(9)-tetrahydrocannabinol [PMID 16597638, 29691375]; FR900359 [PMID 37730182]; N,N,N',N'-tetrakis(2-pyridylmethyl)ethylenediamine [PMID 19720134]; N-acetyl-L-cysteine [PMID 16084531]; N-methyl-4-phenylpyridinium [PMID 24810058]; S-(1,2-dichlorovinyl)-L-cysteine [PMID 35811015]; aflatoxin B1 [PMID 27153756, 30157460]; all-trans-retinoic acid [PMID 33167477]; aristolochic acid A [PMID 33212167]; arsenite(3-) [PMID 32406909]; benzo[a]pyrene [PMID 27901495]; benzo[e]pyrene [PMID 30157460]; bisphenol A [PMID 31601247, 37567409]; cadmium atom [PMID 34822840, 35212737, 35301059]; cadmium dichloride [PMID 24527689]; calcitriol [PMID 20089671]; cannabidiol [PMID 31518892]; cisplatin [PMID 19561079]; cobalt dichloride [PMID 19320972]; copper(II) sulfate [PMID 18579281, 19549813].
SLC39A14 is affected by coumarin [PMID 35688186]; cyclosporin A [PMID 20106945, 25562108]; dorsomorphin [PMID 27188386]; entinostat [PMID 26272509, 27188386]; isotretinoin [PMID 20436886]; lipopolysaccharide [PMID 15863613, 35811015]; menadione [PMID 20044591]; methapyrilene [PMID 30157460]; methyl methanesulfonate [PMID 23649840]; methylmercury chloride [PMID 23179753, 28001369]; motexafin gadolinium [PMID 16357179]; nickel atom [PMID 24768652, 25583101]; ochratoxin A [PMID 19720134]; paracetamol [PMID 21420995]; progesterone [PMID 20660070]; quercetin [PMID 21632981]; silicon dioxide [PMID 25895662]; sodium arsenite [PMID 29301061, 34032870]; sunitinib [PMID 31533062]; tert-butyl hydroperoxide [PMID 15336504]; triclosan [PMID 30510588]; tris(2-butoxyethyl) phosphate [PMID 29024780]; tunicamycin [PMID 22378314, 29453283]; valproic acid [PMID 23179753, 24935251, 25192806, 26272509, 27188386, 28001369 and 1 more]; zidovudine [PMID 24292225].
SLC39A14 is affected by zinc acetate [PMID 16357179].
SLC39A14 is in a complex with G3BP1.